3-oxo-23,24-bisnorchol-4-en-22-oyl-CoA(4-) (Homo sapiens): relations recorded in HumanCyc
Pathway Commons derived these pairs by rule from the database's reactions. Any PMIDs belong to those reactions, and may not test the pair.

3-oxo-23,24-bisnorchol-4-en-22-oyl-CoA(4-) is used to produce 3,22-dioxochol-4-en-24-oyl-CoA(4-); coenzyme A(4-).
3-oxo-23,24-bisnorchol-4-en-22-oyl-CoA(4-) reacts with acetyl-CoA(4-).